Transport in Plasmodium falciparum 3D7
Subsystem of iAM_Pf480, a genome-scale metabolic model of Plasmodium falciparum 3D7. It holds 117 reactions and 33 genes.
The model file names no subsystems; reactions are grouped by the subsystem or pathway that their identifiers have in BiGG, VMH, KEGG or MetaCyc, so a group may be only a fragment of its pathway.

- Ethanolamine phosphate [golgi apparatus] <=> Ethanolamine phosphate [cytosol]. Ethanolaminephosphatetransport,golgi, no gene assigned.
- 10-Formyltetrahydrofolate [cytosol] <=> 10-Formyltetrahydrofolate [chloroplast]. 10-Formyltetrahydrofolateapicoplast transport, no gene assigned.
- 4-Aminobenzoate [extracellular space] + H+ [extracellular space] <=> 4-Aminobenzoate [cytosol] + H+ [cytosol]. 4-Aminobenzoate transport via symport, encoded by FT2 [PF3D7_1116500] or FT1 [PF3D7_0828600]. MetaNetX MNXR94996.
- 4-Amino-5-hydroxymethyl-2-methylpyrimidine [extracellular space] <=> 4-Amino-5-hydroxymethyl-2-methylpyrimidine [cytosol]. 4-amino-5-hydroxymethyl-2-methylpyrimidine transport, no gene assigned.
- 5-Amino-4-oxopentanoate [cytosol] <=> 5-Amino-4-oxopentanoate [chloroplast]. 5-Aminolevulinate apicoplast transport, no gene assigned.
- 2 Ferricytochrome c [mitochondria] + 2 H+ [mitochondria] + Menaquinol4 [mitochondria] => 2 Ferrocytochrome C [mitochondria] + 4 H+ [cytosol] + Menaquinone4 [mitochondria]. Ubiquinol-8cytochromecreductase,ComplexIII, encoded by QCR2 [PF3D7_0523100] and QCR6 [PF3D7_1426900] and QCR1 [PF3D7_0933600] and QCR7 [PF3D7_1012300] and CYT1 [PF3D7_1462700] and PF3D7_1439400.
- Menaquinone4 [cytosol] <=> Menaquinone4 [mitochondria]. Menaquinone-4 transport,mitochondrial, no gene assigned.
- 2 Ferricytochrome c [mitochondria] + 2 H+ [mitochondria] + Ubiquinol-8 [mitochondria] => 2 Ferrocytochrome C [mitochondria] + 4 H+ [cytosol] + Ubiquinone-8 [mitochondria]. Ubiquinol-8cytochromecreductase,ComplexIII, encoded by QCR2 [PF3D7_0523100] and QCR6 [PF3D7_1426900] and QCR1 [PF3D7_0933600] and QCR7 [PF3D7_1012300] and CYT1 [PF3D7_1462700] and PF3D7_1439400.
- ADP [extracellular space] + ATP [cytosol] <=> ADP [cytosol] + ATP [extracellular space]. ADP/ATP transporter, encoded by AAC2 [PF3D7_1004800] or AAC1 [PF3D7_1037300].
- ADP [cytosol] <=> ADP [chloroplast]. ADP transporter,apicoplast, no gene assigned.
- D-Lactate [chloroplast] <=> D-Lactate [cytosol]. D-lactatetransport,apicoplast, no gene assigned.
- ATP [cytosol] <=> ATP [chloroplast]. ATP transporter,apicoplast, no gene assigned.
- Dihydroxyacetone [extracellular space] <=> Dihydroxyacetone [cytosol]. Dihydroxyacetone transport via facilitated diffusion, encoded by AQP [PF3D7_1132800]. MetaNetX MNXR97367.
- Calcium [mitochondria] + H+ [cytosol] <=> Calcium [cytosol] + H+ [mitochondria]. Calciumtransportin/outvia proton antiporter(mitochondrial), encoded by CAX [PF3D7_0603500].
- ATP [cytosol] + Calcium [cytosol] + H2O [cytosol] => ADP [cytosol] + Calcium [extracellular space] + H+ [cytosol] + Phosphate [cytosol]. Calcium efflux  via ABC system (EC 3.6.3.8), encoded by ATP4 [PF3D7_1211900]. Rhea 18106, 18107; MetaNetX MNXR96435.
- Calcium [cytosol] + H+ [extracellular space] <=> Calcium [extracellular space] + H+ [cytosol]. Calcium transport inout via proton antiporter, encoded by CAX [PF3D7_0603500]. MetaNetX MNXR96437.
- (S)-Dihydroorotate [cytosol] <=> (S)-Dihydroorotate [mitochondria]. (S)-Dihydrooroatemitochondiraltransport, encoded by VAC [PF3D7_1432100].
- Dihydropteroate [extracellular space] + H+ [extracellular space] <=> Dihydropteroate [cytosol] + H+ [cytosol]. Dihydropteroatetransport via protonsymport, encoded by FT2 [PF3D7_1116500] or FT1 [PF3D7_0828600].
- 2-Oxoglutarate [cytosol] <=> 2-Oxoglutarate [chloroplast]. Alpha-ketoglutarate transport(cytosol/apicoplast), no gene assigned.
- 2-Oxoglutarate [cytosol] <=> 2-Oxoglutarate [mitochondria]. Alpha-ketoglutarate transport(cytosol/mitochondria), encoded by DTC [PF3D7_0823900].
- Dolichylphosphate(11subunits)D-mannose [cytosol] => Dolichylphosphate(11subunits)D-mannose [endoplasmic reticulum]. Dolichol(11subunits)-phosphatemannoseflippase, no gene assigned.
- Dolichylphosphate(12subunits)D-mannose [cytosol] => Dolichylphosphate(12subunits)D-mannose [endoplasmic reticulum]. Dolichol(12subunits)-phosphatemannoseflippase, no gene assigned.
- Dolichol(11subunits)phosphate [cytosol] <=> Dolichol(11subunits)phosphate [endoplasmic reticulum]. Dolichol11phosphateendoplasmicreticulartransport, no gene assigned.
- Dolichol(12subunits)phosphate [cytosol] <=> Dolichol(12subunits)phosphate [endoplasmic reticulum]. Dolichol12phosphateendoplasmicreticulartransport, no gene assigned.
- Dephospho-CoA [chloroplast] <=> Dephospho-CoA [cytosol]. Dephospho-CoAtransport,apicoplast, no gene assigned.
- Folate [extracellular space] + H+ [extracellular space] <=> Folate [cytosol] + H+ [cytosol]. Folate transport via proton simport, encoded by FT2 [PF3D7_1116500] or FT1 [PF3D7_0828600]. MetaNetX MNXR99612.
- Formate [extracellular space] + H+ [extracellular space] <=> Formate [cytosol] + H+ [cytosol]. Formate transport in via proton symport, encoded by FNT [PF3D7_0316600]. MetaNetX MNXR99621.
- Citrate [mitochondria] + Fumarate [cytosol] <=> Citrate [cytosol] + Fumarate [mitochondria]. Citrate/fumaratetransporter, encoded by YHM2 [PF3D7_1223800].
- Reduced glutathione [cytosol] <=> Reduced glutathione [mitochondria]. Glutathionetransport,mitochondrial, no gene assigned.
- Glucosaminyl-acylphosphatidyl inositol(plasmodium,C18:0,C18:1,inositol-C16:0) [cytosol] => Glucosaminyl-acylphosphatidyl inositol(plasmodium,C18:0,C18:1,inositol-C16:0) [endoplasmic reticulum]. Glucosaminyl-acylphosphatidylinositolERflippase(C18:0,C18:1,C16:0), no gene assigned.
- Bicarbonate [cytosol] <=> Bicarbonate [chloroplast]. Bicarbonateapicoplasttransport via diffusion, no gene assigned.
- L-Glutamate [cytosol] <=> L-Glutamate [extracellular space]. L-glutamatetransport via diffusion, encoded by AAT1 [PF3D7_0629500] or PF3D7_1208400 or ICM1 [PF3D7_1231400] or PF3D7_0209600 or GEP1 [PF3D7_0515500] or PF3D7_1132500.
- (chole)sterol ester [cytosol] => (chole)sterol ester [extracellular space]. XOLESte, no gene assigned.
- Co2+ [cytosol] <=> Co2+ [extracellular space]. Cobalt (Co+2) transport via diffusion (extracellular to cytoplasm), encoded by MIT1 [PF3D7_1120300]. Rhea 28579, 28580; MetaNetX MNXR96821.
- L-Glutamate [cytosol] <=> L-Glutamate [chloroplast]. L-glutamatetransport,apicoplast, no gene assigned.
- Glycerol [cytosol] <=> Glycerol [chloroplast]. Glyceroltransport, no gene assigned.
- Glycine [chloroplast] <=> Glycine [cytosol]. Glycinetransport viafacilitateddiffusion, no gene assigned.
- All-trans-Octaprenyl diphosphate [cytosol] <=> All-trans-Octaprenyl diphosphate [mitochondria]. Lipid,flip-flop intracellular transport, no gene assigned.
- Hemoglobin [extracellular space] => Hemoglobin [lysosome]. Hemoglobintransport,lysosome, no gene assigned.
- H+ [cytosol] <=> H+ [chloroplast]. H transporter,by diffusiontoapicoplast, no gene assigned.
- Potassium [extracellular space] <=> Potassium [cytosol]. Potassium transport via uniport (facilitated diffusion), encoded by K2 [PF3D7_1465500]. Rhea 29463, 29464; MetaNetX MNXR100950.
- Lipoate [extracellular space] <=> Lipoate [cytosol]. Lipoate transport, no gene assigned.
- Lipoate [cytosol] <=> Lipoate [mitochondria]. Lipoate transport(mitochondrial), no gene assigned.
- Magnesium [cytosol] <=> Magnesium [extracellular space]. Magnesium transport in/out via permease (no H+), encoded by MIT3 [PF3D7_1427600] or MIT1 [PF3D7_1120300] or MIT2 [PF3D7_1304200]. Rhea 29827, 29828; MetaNetX MNXR101507.
- H2O [cytosol] + Diphosphate [cytosol] => H+ [extracellular space] + 2 Phosphate [cytosol]. Pyrophosphate energized proton pump (EC 3.6.1.1), encoded by VP1 [PF3D7_1456800] or VP2 [PF3D7_1235200]. Rhea 24577, 24576; KEGG R00004; MetaNetX MNXR100808.
- H2O [cytosol] + Diphosphate [cytosol] => H+ [lysosome] + 2 Phosphate [cytosol]. Inorganic diphosphatase(oneprotontranslocation), encoded by VP2 [PF3D7_1235200].
- H+ [extracellular space] + 2 Sodium [cytosol] => H+ [cytosol] + 2 Sodium [extracellular space]. Sodium proton antiporter(H:NAis0.5), encoded by NHE [PF3D7_1303500].
- L-Serine [cytosol] <=> L-Serine [chloroplast]. L-serine transport,apicoplast, no gene assigned.
- Nickel [cytosol] <=> Nickel [extracellular space]. Nickel transport in/out via permease(noH+), encoded by MIT1 [PF3D7_1120300]. Rhea 29833, 29831; MetaNetX MNXR101958.
- Diacylglycerol(plasmodium,C18:1,C20:4) [cytosol] <=> Diacylglycerol(plasmodium,C18:1,C20:4) [golgi apparatus]. Dagpf181204tg, no gene assigned.
- Diacylglycerol(plasmodium,C18:2,C16:0) [cytosol] <=> Diacylglycerol(plasmodium,C18:2,C16:0) [golgi apparatus]. Dagpf182160tg, no gene assigned.
- Diacylglycerol(plasmodium,C18:2,C18:0) [cytosol] <=> Diacylglycerol(plasmodium,C18:2,C18:0) [golgi apparatus]. Dagpf182180tg, no gene assigned.
- Diacylglycerol(plasmodium,C18:2,C18:1) [cytosol] <=> Diacylglycerol(plasmodium,C18:2,C18:1) [golgi apparatus]. Dagpf182181tg, no gene assigned.
- Diacylglycerol(plasmodium,C18:2,C20:4) [cytosol] <=> Diacylglycerol(plasmodium,C18:2,C20:4) [golgi apparatus]. Dagpf182204tg, no gene assigned.
- Diacylglycerol(plasmodium,C20:4,C16:0) [cytosol] <=> Diacylglycerol(plasmodium,C20:4,C16:0) [golgi apparatus]. Dagpf204160tg, no gene assigned.
- Diacylglycerol(plasmodium,C20:4,C18:0) [cytosol] <=> Diacylglycerol(plasmodium,C20:4,C18:0) [golgi apparatus]. Dagpf204180tg, no gene assigned.
- Diacylglycerol(plasmodium,C20:4,C18:1) [cytosol] <=> Diacylglycerol(plasmodium,C20:4,C18:1) [golgi apparatus]. Dagpf204181tg, no gene assigned.
- Diacylglycerol(plasmodium,C20:4,C18:2) [cytosol] <=> Diacylglycerol(plasmodium,C20:4,C18:2) [golgi apparatus]. Dagpf204182tg, no gene assigned.
- L-Cysteate [extracellular space] + L-Glutamate [cytosol] => L-Cysteate [cytosol] + L-Glutamate [extracellular space]. CYSTGLUex, encoded by AAT1 [PF3D7_0629500] or PF3D7_1208400 or ICM1 [PF3D7_1231400] or PF3D7_0209600 or GEP1 [PF3D7_0515500] or PF3D7_1132500.
- L-Cysteate [extracellular space] + L-Serine [cytosol] => L-Cysteate [cytosol] + L-Serine [extracellular space]. CYSTSERex, encoded by AAT1 [PF3D7_0629500] or PF3D7_1208400 or ICM1 [PF3D7_1231400] or PF3D7_0209600 or GEP1 [PF3D7_0515500] or PF3D7_1132500.
- Superoxide anion [cytosol] <=> Superoxide anion [lysosome]. Superoxide anion transport via diffusion(lysosome), no gene assigned.
- O2 [lysosome] <=> O2 [cytosol]. Oxygen transport via diffusion (thylakoid), no gene assigned.
- Orotate [cytosol] <=> Orotate [mitochondria]. Orotate mitochondiral transport, encoded by VAC [PF3D7_1432100].
- Phosphatidyl choline(plasmodium,C16:0,C16:0) [cytosol] <=> Phosphatidyl choline(plasmodium,C16:0,C16:0) [golgi apparatus]. Pcholpf160160tg, no gene assigned.
- Phosphatidyl choline(plasmodium,C16:0,C18:1) [cytosol] <=> Phosphatidyl choline(plasmodium,C16:0,C18:1) [golgi apparatus]. Pcholpf160181tg, no gene assigned.
- Phosphatidyl choline(plasmodium,C16:0,C18:2) [cytosol] <=> Phosphatidyl choline(plasmodium,C16:0,C18:2) [golgi apparatus]. Pcholpf160182tg, no gene assigned.
- Phosphatidyl choline(plasmodium,C18:1,C18:1) [cytosol] <=> Phosphatidyl choline(plasmodium,C18:1,C18:1) [golgi apparatus]. Pcholpf181181tg, no gene assigned.
- Phosphatidyl choline(plasmodium,C18:1,C18:2) [cytosol] <=> Phosphatidyl choline(plasmodium,C18:1,C18:2) [golgi apparatus]. Pcholpf181182tg, no gene assigned.
- Phosphatidyl choline(plasmodium,C18:2,C18:2) [cytosol] <=> Phosphatidyl choline(plasmodium,C18:2,C18:2) [golgi apparatus]. Pcholpf182182tg, no gene assigned.
- Diacylglycerol(plasmodium,C16:0,C18:0) [cytosol] <=> Diacylglycerol(plasmodium,C16:0,C18:0) [golgi apparatus]. Dagpf160180tg, no gene assigned.
- Diacylglycerol(plasmodium,C16:0,C20:4) [cytosol] <=> Diacylglycerol(plasmodium,C16:0,C20:4) [golgi apparatus]. Dagpf160204tg, no gene assigned.
- Diacylglycerol(plasmodium,C18:0,C16:0) [cytosol] <=> Diacylglycerol(plasmodium,C18:0,C16:0) [golgi apparatus]. Dagpf180160tg, no gene assigned.
- Diacylglycerol(plasmodium,C18:0,C18:0) [cytosol] <=> Diacylglycerol(plasmodium,C18:0,C18:0) [golgi apparatus]. Dagpf180180tg, no gene assigned.
- Diacylglycerol(plasmodium,C18:0,C18:1) [cytosol] <=> Diacylglycerol(plasmodium,C18:0,C18:1) [golgi apparatus]. Dagpf180181tg, no gene assigned.
- Succinate [mitochondria] <=> Succinate [cytosol]. SUCCtmt, no gene assigned.
- Diacylglycerol(plasmodium,C18:0,C18:2) [cytosol] <=> Diacylglycerol(plasmodium,C18:0,C18:2) [golgi apparatus]. Dagpf180182tg, no gene assigned.
- Diacylglycerol(plasmodium,C18:0,C20:4) [cytosol] <=> Diacylglycerol(plasmodium,C18:0,C20:4) [golgi apparatus]. Dagpf180204tg, no gene assigned.
- Diacylglycerol(plasmodium,C18:1,C16:0) [cytosol] <=> Diacylglycerol(plasmodium,C18:1,C16:0) [golgi apparatus]. Dagpf181160tg, no gene assigned.
- Diacylglycerol(plasmodium,C18:1,C18:0) [cytosol] <=> Diacylglycerol(plasmodium,C18:1,C18:0) [golgi apparatus]. Dagpf181180tg, no gene assigned.
- N-(tetracosanoyl)-sphing-4-enine [golgi apparatus] <=> N-(tetracosanoyl)-sphing-4-enine [cytosol]. Ceramide transport protein(plasmodium), no gene assigned.
- Phosphatidyl choline(plasmodium,C16:0,C18:0) [cytosol] <=> Phosphatidyl choline(plasmodium,C16:0,C18:0) [golgi apparatus]. Pcholpf160160tg, no gene assigned.
- H+ [extracellular space] + Nitrite [extracellular space] <=> H+ [cytosol] + Nitrite [cytosol]. Nitrite transport in via proton symport, reversible, encoded by FNT [PF3D7_0316600]. MetaNetX MNXR101984.
- Nitrite [mitochondria] <=> Nitrite [cytosol]. NO2tmt, no gene assigned.
- H+ [extracellular space] + Nitrate [extracellular space] <=> H+ [cytosol] + Nitrate [cytosol]. Nitrate transport in via proton symport, encoded by FNT [PF3D7_0316600]. MetaNetX MNXR101993.
- Nitrate [mitochondria] <=> Nitrate [cytosol]. NO3tmt, no gene assigned.
- Phosphatidyl choline(plasmodium,C16:0,C20:4) [cytosol] <=> Phosphatidyl choline(plasmodium,C16:0,C20:4) [golgi apparatus]. Pcholpf160204tg, no gene assigned.
- Phosphatidyl ethanolamine(plasmodium,C16:0,C16:0) [endoplasmic reticulum] <=> Phosphatidyl ethanolamine(plasmodium,C16:0,C16:0) [cytosol]. PEtransport, no gene assigned.
- Phosphatidyl ethanolamine(plasmodium,C16:0,C18:1) [endoplasmic reticulum] <=> Phosphatidyl ethanolamine(plasmodium,C16:0,C18:1) [cytosol]. PEtransport, no gene assigned.
- Phosphatidyl ethanolamine(plasmodium,C16:0,C18:2) [endoplasmic reticulum] <=> Phosphatidyl ethanolamine(plasmodium,C16:0,C18:2) [cytosol]. PEtransport, no gene assigned.
- Phosphatidyl ethanolamine(plasmodium,C18:1,C18:1) [endoplasmic reticulum] <=> Phosphatidyl ethanolamine(plasmodium,C18:1,C18:1) [cytosol]. PEtransport, no gene assigned.
- Phosphatidyl ethanolamine(plasmodium,C18:1,C18:2) [endoplasmic reticulum] <=> Phosphatidyl ethanolamine(plasmodium,C18:1,C18:2) [cytosol]. PEtransport, no gene assigned.
- Phosphatidyl ethanolamine(plasmodium,C18:2,C18:2) [endoplasmic reticulum] <=> Phosphatidyl ethanolamine(plasmodium,C18:2,C18:2) [cytosol]. PEtransport, no gene assigned.
- Diacylglycerol(plasmodium,C16:0,C18:1) [endoplasmic reticulum] <=> Diacylglycerol(plasmodium,C16:0,C18:1) [cytosol]. Dagpf160181r, no gene assigned.
- Diacylglycerol(plasmodium,C16:0,C18:1) [cytosol] <=> Diacylglycerol(plasmodium,C16:0,C18:1) [golgi apparatus]. Dagpf160181tg, no gene assigned.
- Diacylglycerol(plasmodium,C16:0,C18:2) [endoplasmic reticulum] <=> Diacylglycerol(plasmodium,C16:0,C18:2) [cytosol]. Dagpf160182r, no gene assigned.
- Diacylglycerol(plasmodium,C16:0,C18:2) [cytosol] <=> Diacylglycerol(plasmodium,C16:0,C18:2) [golgi apparatus]. Dagpf160182tg, no gene assigned.
- Diacylglycerol(plasmodium,C18:1,C18:1) [endoplasmic reticulum] <=> Diacylglycerol(plasmodium,C18:1,C18:1) [cytosol]. Dagpf181181r, no gene assigned.
- Diacylglycerol(plasmodium,C18:1,C18:1) [cytosol] <=> Diacylglycerol(plasmodium,C18:1,C18:1) [golgi apparatus]. Dagpf181181tg, no gene assigned.
- Diacylglycerol(plasmodium,C18:1,C18:2) [endoplasmic reticulum] <=> Diacylglycerol(plasmodium,C18:1,C18:2) [cytosol]. Dagpf181182r, no gene assigned.
- Diacylglycerol(plasmodium,C18:1,C18:2) [cytosol] <=> Diacylglycerol(plasmodium,C18:1,C18:2) [golgi apparatus]. Dagpf181182tg, no gene assigned.
- Diacylglycerol(plasmodium,C18:2,C18:2) [endoplasmic reticulum] <=> Diacylglycerol(plasmodium,C18:2,C18:2) [cytosol]. Dagpf182182r, no gene assigned.
- Diacylglycerol(plasmodium,C18:2,C18:2) [cytosol] <=> Diacylglycerol(plasmodium,C18:2,C18:2) [golgi apparatus]. Dagpf182182tg, no gene assigned.
- Diacylglycerol(plasmodium,C16:0,C16:0) [endoplasmic reticulum] <=> Diacylglycerol(plasmodium,C16:0,C16:0) [cytosol]. Dagpf160160r, no gene assigned.
- Diacylglycerol(plasmodium,C16:0,C16:0) [cytosol] <=> Diacylglycerol(plasmodium,C16:0,C16:0) [golgi apparatus]. Dagpf160160tg, no gene assigned.
- N-(hexadecanoyl)-sphing-4-enine [golgi apparatus] <=> N-(hexadecanoyl)-sphing-4-enine [cytosol]. Ceramide transport protein(plasmodium), no gene assigned.
- Phosphatidyl glycerol(plasmodium) [cytosol] <=> Phosphatidyl glycerol(plasmodium) [mitochondria]. Phosphatidyl glycerol(plasmodium)transport, no gene assigned.
- Hydrogen peroxide [cytosol] <=> Hydrogen peroxide [chloroplast]. Hydrogen peroxide apicoplast transport via diffusion needed for activity of thioredoxins, no gene assigned.
- Lignoceric acid or tetracosanoicacid C24:0 [extracellular space] <=> Lignoceric acid or tetracosanoicacid C24:0 [cytosol]. Fatty acid transport via diffusion, no gene assigned.
- L-pipecolic acid; piperidine-2-carboxylic acid [extracellular space] <=> L-pipecolic acid; piperidine-2-carboxylic acid [cytosol]. Lipecolic acid transport hypothetical, no gene assigned.
- N-(octadecanoyl)-sphing-4-enine [golgi apparatus] <=> N-(octadecanoyl)-sphing-4-enine [cytosol]. Ceramide transport protein(plasmodium), no gene assigned.
- N-Acetyl-D-glucosamine [cytosol] <=> N-Acetyl-D-glucosamine [extracellular space]. N-Acetyl-D-glucosamine transport(via diffusion), no gene assigned.
- Diacylglycerol(plasmodium,C20:4,C20:4) [cytosol] <=> Diacylglycerol(plasmodium,C20:4,C20:4) [golgi apparatus]. Dagpf204204tg, no gene assigned.
- H+ [lysosome] <=> H+ [cytosol]. Htl, no gene assigned.
- 1-deoxy-D-xylulose 5-phosphate [cytosol] <=> 1-deoxy-D-xylulose 5-phosphate [chloroplast]. 1-deoxy-D-xylulose5-phosphate apicoplast transport, no gene assigned.
- 4-Hydroxy-benzyl alcohol [extracellular space] <=> 4-Hydroxy-benzyl alcohol [cytosol]. MNXR68734, no gene assigned.
- Copper [extracellular space] <=> Copper [cytosol]. Copper(Cu+2)transport via diffusion(extracelulartocytosol), encoded by CTR1 [PF3D7_1439000] or CTR2 [PF3D7_1421900].
- ATP [cytosol] + Copper [cytosol] + H2O [cytosol] => ADP [cytosol] + Copper [extracellular space] + H+ [cytosol] + Phosphate [cytosol]. Copper export via ATPase (EC 3.6.3.4), encoded by CuTP [PF3D7_0904900]. Rhea 10376, 10377; MetaNetX MNXR96950.